Automatic matches of the figure's words to Homo sapiens gene names (unchecked): CD38, CAMK4, PDE1C, CHRM3, PLCD1, ADRB2, GNA14, RPS6KA2, NTRK1, CACNA1B, P2RX4, ATP2B2, RPS6KA3, IL1R2, CACNA1C, GRM5, PTGER3, CACNA1D, MAPK8IP2, NF1, ADORA2A, DRD1, CACNA1F, GRPR, AVPR1A, CACNA1G, CACNA2D3, HRAS, CACNA1H, HTR7, CHRNA7, CACNB2, BRAF, CACNA1I, OXTR, GRIN2A, PRKCB, BDNF, NOS2, GRIN1, GNAS, MEF2C, ERBB4, PLN, HTR2A, PLCB1, GRB2, RAF1

Caption: a. Overlapping genes in calcium and MAPK signaling pathways. b. The voltage-gated calcium channel mediates the influx of Ca2+, which modulates PKC and Ras. Growth factors bind to the extracellular domain of receptor tyrosine kinases (RTKs), and signal molecules Grb2 (growth factor receptor-bound protein 2) and Sos (son of sevenless) are consequently recruited to the internal docking site, resulting in Ras activation. Ras triggers a phosphorylation cascade including Raf and MEK. This leads to ERK activation and translocation to the nucleus, where ERK then activates transcription factors that mediate gene expression. The ASD genes are listed in light blue frames close to the corresponding gene products that are shown in orange.
Paper: Pathway Network Analyses for Autism Reveal Multisystem Involvement, Major Overlaps with Other Diseases and Convergence upon MAPK and Calcium Signaling. Ya Wen, et al. PLoS One. 2016;11(4):e0153329. PMC4824422, F3
Pathway figure: Pathway Network Analyses for Autism Reveal Multisystem Involvement, Major Overlaps with Other Diseases and Convergence upon MAPK and Calcium Signaling
